Caption: Cellular pathways involved in extracellular vesicle biogenesis. Extracellular vesicles (EVs) are a heterogeneous population of lipid bound vesicles that are released by the majority of mammalian cell types into the extracellular space and circulation. EVs consist of three main subtypes: exosomes (40–100 nm); microvesicles (100–1,000 nm); and apoptotic bodies (1,000–5,000 nm), which differ in their size, content, biogenesis, and release. Exosomes are generated and released via a pathway involving exocytosis, whereas microvesicles and apoptotic bodies are released via a budding/blebbing pathway. EV cargo includes nucleic acids, proteins, and lipids, which are highly regulated by the health status of the parent cell. Once in the extracellular space or circulation, EVs can target adjacent cells and peripheral tissues. EVs have common surface markers (tetraspanins: CD63, CD9, CD81, and CD82) and can have specific surface markers for cell targeting, such as integrins. EVs can elicit effects in recipient cells via cell receptor interactions or via absorption and release of biological cargo into the cytoplasm of the recipient cell. Figure created with BioRender.com.
Paper: Adipose-Derived Extracellular Vesicles: Systemic Messengers and Metabolic Regulators in Health and Disease. Simon T. Bond, et al. Front Physiol. 2022;13:837001. PMC8905439, F1
Pathway figure: Adipose-Derived Extracellular Vesicles: Systemic Messengers and Metabolic Regulators in Health and Disease
